Caption: A model of cytokinin responses in plant immunity and systems biology tools for the identification of cytokinin-linked immune regulators. (A) Model and hypothesis. Cytokinin promotes plant immunity against infection with some of the biotrophic (Hpa Noco2), necrotrophic (Alternaria), as well as hemi-biotrophic pathogens (boxes, arrows). The presence of cytokinin is perceived by membrane-spanning receptors AHKs (plasma membrane or ER membrane may house AHKs) and transmit the phosphorely signal to type-B ARRs via AHPs. Type-B ARR, ARR2 interacts with TGA transcription factors and promotes SA signaling for resistance against infection with Pst DC3000 (hemi-biotroph). type-A ARRs, which are negative regulators of cytokinin signaling, are transcriptionally activated by type-B ARRs. Deletion of type-A ARRs enhances cytokinin signaling and derepresses SA responses in promoting Arabidopsis immunity against infection with Hpa Noco2 (biotroph). Enhanced cytokinin levels and signaling also promotes Arabidopsis resistance to infection with Alternaria (necrotroph). The potential link between cytokinin and JA pathway is still unknown. The signal of cytokinin is fortified through enhanced endogenous production by overexpressing IPT enzyme gene or by external application of cytokinin. Also, deletion of type-A ARRs relives its inhibition to cytokinin signaling. The impact of exogenous application of cytokinin and deletion of type-A ARRs on plant immune defense is further analyzed by adopting systems biology approaches. (B) Methodology to address hypothesis. Transcriptome data on the exogenous application of trans-Zeatin and type-A ARRs sextuplet mutants are collected from GEO and studies of Argueso et al., respectively (green files). High-confidence (edge score < 0.9) PPI from the STRING database are mapped and visualized with Cytoscape. DEGs from transcriptomes and their corresponding proteins in interactome are identified as intersecting coverage between the two levels of omics data (transcriptome × interactome). Intersected nodes (green dots) are subjected to functional enrichment analysis by using Cytoscape plugin BiNGO. Proteins of the network relevant to plant immune defense processes (red dots) are considered as immune nodes of the network. Immune networks are composed of immune-enriched nodes (red dots) as well as their interactors (black dots) from the basal interactome. Taking the degree of connectivity and neighborhood (network analysis) as well as biological relevance to immune defense as parameters, we then looked for regulatory hubs mediated by cytokinin signaling in Arabidopsis.
Paper: Probing the Unknowns in Cytokinin-Mediated Immune Defense in Arabidopsis with Systems Biology Approaches. Muhammad Naseem, et al. Bioinform Biol Insights. 2014;8:35-44. PMC3929428, F1
Pathway figure: A model of cytokinin responses in plant immunity and systems biology tools for the identification of cytokinin-linked immune regulators
